BioModels MODEL1204280018: Sarma2012 - Interaction topologies of MAPK cascade (M2_K2_USEQ)

Publication: PMID 22748295

Sarma2012 - Interaction topologies of MAPK cascade (M2_K2_USEQ)
The paper presents the various interaction topologies between the kinases and phosphatases of MAPK cascade. They are represented as M1, M2, M3 and M4. The kinases of the cascades are MKKK, MKK and MK, and Phos1, Phos2 and Phos3 are phosphatases of the system. All three kinases in a M1 type network have specific phosphatases Phos1, Phos2 and Phos3 for the dephosphorylation process. In a M2 type system, kinases MKKK and MKK are dephosphorylated by Phos1 and MK is dephosphorylated by Phos2. The architecture of system like M3 is such that MKKK gets dephosphorylated by Phos1, whereas Phos2 dephosphorylates both MKK and MK. Finally, the MAPK cascade exhibiting more complex design of interaction such as M4 is such that MKKK and MKK are dephosphorylated by Phos1 whereas MKK and MK are dephosphorylated by Phos2. In addition, as it is plausible that the kinases can sequester their respective phosphatases by binding to them, this is considered in the design of the systems (PSEQ-sequestrated system; USEQ-Unsequestrated system). The robustness of different interaction designs of the systems is checked, considering both MichaelisMenten type kinetics (K1) and elementary mass action kinetics (K2). In the living systems, the MAPK cascade transmit both short and long duration signals where short duration signals trigger proliferation and long duration signals trigger cell differentiation. These signal variants are considered to interpret the systems behaviour. It is also tested how the robustness and signal response behaviour of K2 models are affected when K2 assumes quasi steady state (QSS). The combinations of the above variants resulted in 40 models (MODEL1204280001-40). All these 40 models are available from BioModels Database .
Models that correspond to type M4 with mass-action kinetics K2, in four condition 1) USEQ [ MODEL1204280020 - M4_K2_USEQ], 2) PSEQ [ MODEL1204280024 - M4_K2_PSEQ], 3) QSS_USEQ [ MODEL1204280036 - M4_K2_QSS_USEQ] and 4) QSS_PSEQ [ MODEL1204280040 - M4_K2_QSS_PSEQ] are available from the curated branch. The remaining 36 models can be accessed from the non-curated branch.
This model [ MODEL1204280018 - M2_K2_USEQ] correspond to type M2 with mass action kinetics K2, in USEQ (Unsequestrated ) condition. This model can accessed from the non-curated branch of BioModels Database .
This model is described in the article:
Different designs of kinase-phosphatase interactions and phosphatase sequestration shapes the robustness and signal flow in the MAPK cascade.
Sarma U, Ghosh I.
BMC Syst Biol. 2012 Jul 2;6(1):82.
Abstract:
ABSTRACT:
BACKGROUND: The three layer mitogen activated protein kinase (MAPK) signaling cascade exhibits different designs of interactions between its kinases and phosphatases. While the sequential interactions between the three kinases of the cascade are tightly preserved, the phosphatases of the cascade, such as MKP3 and PP2A, exhibit relatively diverse interactions with their substrate kinases. Additionally, the kinases of the MAPK cascade can also sequester their phosphatases. Thus, each topologically distinct interaction design of kinases and phosphatases could exhibit unique signal processing characteristics, and the presence of phosphatase sequestration may lead to further fine tuning of the propagated signal. RESULTS:
We have built four models of the MAPK cascade, each model with identical kinase-kinase interactions but unique kinases-phosphatases interactions. Our simulations unravelled that MAPK cascade's robustness to external perturbations is a function of nature of interaction between its kinases and phosphatases. The cascade's output robustness was enhanced when phosphatases were sequestrated by their target kinases. We uncovered a novel implicit/hidden negative feedback loop from the phosphatase MKP3 to its upstream kinase Raf-1, in a cascade resembling the B cell MAPK cascade. Notably, strength of the feedback loop was reciprocal to the strength of phosphatases' sequestration and stronger sequestration abolished the feedback loop completely. An experimental method to verify the presence of the feedback loop is also proposed. We further showed, when the models were activated by transient signal, memory (total time taken by the cascade output to reach its unstimulated level after removal of signal) of a cascade was determined by the specific designs of interaction among its kinases and phosphatases. CONCLUSIONS:
Differences in interaction designs among the kinases and phosphatases can differentially shape the robustness and signal response behaviour of the MAPK cascade and phosphatase sequestration dramatically enhances the robustness to perturbations in each of the cascade. An implicit negative feedback loop was uncovered from our analysis and we found that strength of the negative feedback loop is reciprocally related to the strength of phosphatase sequestration. Duration of output phosphorylation in response to a transient signal was also found to be determined by the individual cascade's kinase-phosphatase interaction design.

Compartments: compartment (size 1)

Species
- MK: symbol species_1; initial 1200
- MKK-PP: symbol species_2; initial 0
- MK_MKK-PP: symbol species_3; initial 0
- MK-P: symbol species_4; initial 0
- MK-P_MKK-PP: symbol species_5; initial 0
- MK-PP: symbol species_6; initial 0
- MKK: symbol species_7; initial 1200
- MKKK-P: symbol species_8; initial 0
- MKK_MKKK-P: symbol species_9; initial 0
- MKK-P: symbol species_10; initial 0
- MKK-P_MKKK-P: symbol species_11; initial 0
- P2: symbol species_12; initial 200
- MKKK: symbol species_13; initial 300
- MKKK_Sig: symbol species_14; initial 0
- Sig: symbol species_15; initial 10
- MKKK-P_P1: symbol species_16; initial 0
- P1: symbol species_17; initial 100
- MKK-P_P1: symbol species_18; initial 0
- MKK-PP_P1: symbol species_19; initial 0
- MKK_P1: symbol species_20; initial 0
- MK-PP_P2: symbol species_21; initial 0
- MK-P_P2: symbol species_22; initial 0
- MK_P2: symbol species_23; initial 0
- MKKK_P1: symbol species_24; initial 0

Reactions
1. 15: MK + MKK-PP <=> MK_MKK-PP
   modifiers: MK, MKK-PP, MK_MKK-PP
   rate = compartment_1 * (k1 * species_1 * species_2 - k2 * species_3)
   with k1 = 0.02, k2 = 1
2. 16: MK_MKK-PP => MK-P + MKK-PP
   modifier: MK_MKK-PP
   rate = compartment_1 * k1 * species_3
   with k1 = 0.01
3. 17: MK-P + MKK-PP <=> MK-P_MKK-PP
   modifiers: MK-P, MKK-PP, MK-P_MKK-PP
   rate = compartment_1 * (k1 * species_4 * species_2 - k2 * species_5)
   with k1 = 0.032, k2 = 1
4. 18: MK-P_MKK-PP => MK-PP + MKK-PP
   modifier: MK-P_MKK-PP
   rate = compartment_1 * k1 * species_5
   with k1 = 15
5. 19: MK-PP + P2 <=> MK-PP_P2
   modifiers: MK-PP, P2, MK-PP_P2
   rate = compartment_1 * (k1 * species_6 * species_12 - k2 * species_21)
   with k1 = 0.045, k2 = 1
6. 20: MK-PP_P2 => MK-P + P2
   modifier: MK-PP_P2
   rate = compartment_1 * k1 * species_21
   with k1 = 0.092
7. 21: MK-P + P2 <=> MK-P_P2
   modifiers: MK-P, P2, MK-P_P2
   rate = compartment_1 * (k1 * species_4 * species_12 - k2 * species_22)
   with k1 = 0.01, k2 = 1
8. 22: MK-P_P2 => MK + P2
   modifier: MK-P_P2
   rate = compartment_1 * k1 * species_22
   with k1 = 0.086
9. 23: MK_P2 <=> MK + P2
   modifiers: MK_P2, MK, P2
   rate = compartment_1 * (k1 * species_23 - k2 * species_1 * species_12)
   with k1 = 0, k2 = 0
10. 6: MKK + MKKK-P <=> MKK_MKKK-P
   modifiers: MKK, MKKK-P, MKK_MKKK-P
   rate = compartment_1 * (k1 * species_7 * species_8 - k2 * species_9)
   with k1 = 0.02, k2 = 1
11. 7: MKK_MKKK-P => MKK-P + MKKK-P
   modifier: MKK_MKKK-P
   rate = compartment_1 * k1 * species_9
   with k1 = 0.01
12. 8: MKK-P + MKKK-P <=> MKK-P_MKKK-P
   modifiers: MKK-P, MKKK-P, MKK-P_MKKK-P
   rate = compartment_1 * (k1 * species_10 * species_8 - k2 * species_11)
   with k1 = 0.032, k2 = 1
13. 9: MKK-P_MKKK-P => MKK-PP + MKKK-P
   modifier: MKK-P_MKKK-P
   rate = compartment_1 * k1 * species_11
   with k1 = 15
14. 10: MKK-PP + P1 <=> MKK-PP_P1
   modifiers: MKK-PP, P1, MKK-PP_P1
   rate = compartment_1 * (k1 * species_2 * species_17 - k2 * species_19)
   with k1 = 0.045, k2 = 1
15. 11: MKK-PP_P1 => MKK-P + P1
   modifier: MKK-PP_P1
   rate = compartment_1 * k1 * species_19
   with k1 = 0.092
16. 12: MKK-P + P1 <=> MKK-P_P1
   modifiers: MKK-P, P1, MKK-P_P1
   rate = compartment_1 * (k1 * species_10 * species_17 - k2 * species_18)
   with k1 = 0.01, k2 = 1
17. 13: MKK-P_P1 => MKK + P1
   modifier: MKK-P_P1
   rate = compartment_1 * k1 * species_18
   with k1 = 0.086
18. 14: MKK_P1 <=> MKK + P1
   modifiers: MKK_P1, MKK, P1
   rate = compartment_1 * (k1 * species_20 - k2 * species_7 * species_17)
   with k1 = 0, k2 = 0
19. 1: MKKK + Sig <=> MKKK_Sig
   modifiers: MKKK, Sig, MKKK_Sig
   rate = compartment_1 * (k1 * species_13 * species_15 - k2 * species_14)
   with k1 = 0.02, k2 = 1
20. 2: MKKK_Sig => MKKK-P + Sig
   modifier: MKKK_Sig
   rate = compartment_1 * k1 * species_14
   with k1 = 1
21. 3: MKKK-P + P1 <=> MKKK-P_P1
   modifiers: MKKK-P, P1, MKKK-P_P1
   rate = compartment_1 * (k1 * species_8 * species_17 - k2 * species_16)
   with k1 = 0.02, k2 = 1
22. 4: MKKK-P_P1 => MKKK + P1
   modifier: MKKK-P_P1
   rate = compartment_1 * k1 * species_16
   with k1 = 0.086
23. 5: MKKK_P1 <=> MKKK + P1
   modifiers: MKKK_P1, MKKK, P1
   rate = compartment_1 * (k1 * species_24 - k2 * species_13 * species_17)
   with k1 = 0, k2 = 0

Parameters
parameter_1 (quantity_1) = 0